Organism: Homo sapiens

Regulation collected from pathway and interaction resources:
- Signalling regulators without a cited paper, each activates [this gene product]: RUNX2 [Wang]
- GLI2 (Transcription activator GLI2) represses transcription of [this gene product] [ExTRI, GEREDB, NTNU.Curated; PMID 17328886, 22072985]
- GLI3 (Transcription activator GLI3) induces transcription of [this gene product] [ExTRI, NTNU.Curated; PMID 17328886, 22072985]
- RUNX2 (Runt-related transcription factor 2) induces transcription of [this gene product] [ExTRI, NTNU.Curated, TFactS, DoRothEA confidence D; PMID 19116917, 21887706]
- AR (Androgen receptor) regulates transcription of [this gene product] [HTRIdb; PMID 20610535]
- EGR1 (Early growth response protein 1) induces transcription of [this gene product] [SIGNOR; PMID 21931594]
- EPAS1 (Endothelial PAS domain-containing protein 1) induces transcription of [this gene product] [GEREDB, TRRUST, DoRothEA confidence D; PMID 20495570]
- LEF1 (Lymphoid enhancer-binding factor 1) induces transcription of [this gene product] [ExTRI, NTNU.Curated; PMID 22513174]
- NFKB1 (Nuclear factor NF-kappa-B p105 subunit) represses transcription of [this gene product] [TFactS; PMID 16409866]
- SIRT1 (NAD-dependent protein deacetylase sirtuin-1) represses transcription of [this gene product] [SIGNOR, TRRUST; PMID 21337390]
- SOX9 (Transcription factor SOX-9) represses transcription of [this gene product] [ExTRI, GEREDB, NTNU.Curated; PMID 19306868]
- hsa-miR-101* targets the mRNA of [this gene product] [miRTarBase; PMID 32633566]
- hsa-miR-29a-3p targets the mRNA of [this gene product] [miRTarBase; PMID 22745231]
- hsa-miR-29b targets the mRNA of [this gene product] [miRTarBase; PMID 22745231]
- hsa-miR-29c targets the mRNA of [this gene product] [miRTarBase; PMID 22745231]
- hsa-miR-767-5p targets the mRNA of [this gene product] [miRTarBase; PMID 22745231]
- Binding partners, no direction known: P4HB [HPRD, SPIKE; PMID 10436013]; UBQLN1 [HuRI, IntAct; PMID 25416956, 32296183]

Intercellular roles and location: ecm, extracellular, intracellular, ligand, secreted

Target: COL10A1
Identifier: Q03692
Protein name: Collagen alpha-1(X) chain